Pathway map for “LRRK2 and immune function in Parkinson’s disease”
Meta-analysis of human gene expression in response to Mycobacterium tuberculosis infection reveals potential therapeutic targets. Zhang Wang, et al. BMC Syst Biol. 2018;12:3. PMC5763539, Fig. 3

Pathway map for “LRRK2 and immune function in Parkinson’s disease”. Significant up-regulation of genes was denoted as up-pointing bars colored in red, and significant down-regulation of genes was denoted as down-pointing bars colored in blue. The length of the colored bar was proportional to the fold change of the gene in the meta-analysis

Automatic matches of the figure's words to Homo sapiens gene names (unchecked): FCGR3A, PSMD11, NRON, STAR, IQGAP1
